Candidate Homo sapiens genes, from OCR of the figure and alias matching: KEAP1, GABPA, NFE2L2, SOD1, SOD2, SOD3, HMOX1, LDHA, LDHB, LDHC, BDNF, BDNF-AS

Caption: Schematic diagram of the mechanisms associated with the anti-fatigue effects of cordycepin. The figure summarises that Cordycepin may delay exercise fatigue and ameliorate learning memory deficits due to excessive exercise-induced fatigue through the Keap1/Nrf2/HO-1 signalling pathway and BDNF. Created with Figdraw.com
Paper: Cordycepin combined with antioxidant effects improves fatigue caused by excessive exercise. Chunfang Cheng, et al. Sci Rep. 2025;15(NA). PMC11891301, F6
Pathway figure: Mechanisms associated with the anti-fatigue effects of cordycepin
